Reaction: N-acetylneuraminate (MNXM1106046) + beta-lactose (MNXM734837) = Sialyl-alpha-(2,6)-lactose (MNXM165155) + H2O (WATER)
Not balanced or not checked.
Compounds:
- N-acetylneuraminate (MNXM1106046; chebi:35418), C11H18NO9, charge -1, SMILES CC(=O)N[C@H]1[C@H]([C@H](O)[C@H](O)CO)OC(O)(C(=O)[O-])C[C@@H]1O
- beta-lactose (MNXM734837; chebi:36218), C12H22O11, charge 0, SMILES OC[C@H]1O[C@@H](O[C@H]2[C@H](O)[C@@H](O)[C@H](O)O[C@@H]2CO)[C@H](O)[C@@H](O)[C@H]1O
- Sialyl-alpha-(2,6)-lactose (MNXM165155; sabiorkM:28346)
- H2O (WATER; mnx:WATER), H2O, charge 0, SMILES [H]O[H]

The same reaction in each source database:
- SABIO-RK: H2O + Sialyl-alpha-(2,6)-lactose = Lactose + N-Acetylneuraminate

Names: exo-alpha-sialidase
EC numbers: 3.2.1.18 (exo-alpha-sialidase)
Source identifiers: SABIO-RK 13086
MetaNetX MNXR131738
